Graphical diagram of the polyphenol biosynthetic pathway (adapted from André et al
Rhizophagus irregularis and Rhizoctonia solani Differentially Elicit Systemic Transcriptional Expression of Polyphenol Biosynthetic Pathways Genes in Sunflower. Younes Rashad, et al. Biomolecules. 2020 Mar;10(3):379. PMC7175204, Figure 1

Graphical diagram of the polyphenol biosynthetic pathway (adapted from André et al. [], Mahesh et al. [], Albert et al. []; Reproduced with permission from [,,]), where, PAL: phenylalanine ammonia-lyase, C4H: cinnamic acid 4-hydroxylase, 4CL: 4-coumarate-CoA ligase, HCT: hydroxycinnamoyl CoA shikimate hydroxycinnamoyl transferase, CAD: cinnamyl alcohol dehydrogenase, HQT: hydroxycinnamoyl CoA quinate hydroxycinnamoyl transferase, CHS: chalcone synthase, CCR: cinnamoyl-CoA reductase, CHI: chalcone isomerase, DFR: dihydroflavonol 4-reductase, FS: flavone synthase, C3H: p-coumarate 3-hydroxylase, F3H: flavanone 3-hydroxylase, IFS: isoflavone synthase, F3′H: flavonoid 3′ hydroxylase, IFR: isoflavone reductase, FLS: flavonol synthase, LCR: leucocyanidin reductase, and ANS: anthocyanidin synthase.
